MNXR121694: aldehyde dehydrogenase (NAD(+))

Reaction: NADH + a fatty acid = a fatty aldehyde + NAD(+) + H2O
Not balanced or not checked.
Compounds:
- NADH (MNXM10; chebi:57945), C21H27N7O14P2, charge -2, SMILES NC(=O)C1=CN([C@@H]2O[C@H](COP(=O)([O-])OP(=O)([O-])OC[C@H]3O[C@@H](N4C=NC5=C4N=CN=C5N)[C@H](O)[C@@H]3O)[C@@H](O)[C@H]2O)C=CC1
- a fatty acid (MNXM739618; metacycM:Fatty-Acids), CO2*, charge -1, SMILES [*]C(=O)[O-]
- a fatty aldehyde (MNXM53135; chebi:35746), CHO*, charge 0, SMILES [*]C=O
- NAD(+) (MNXM8; chebi:57540), C21H26N7O14P2, charge -1, SMILES NC(=O)C1=CC=C[N+]([C@@H]2O[C@H](COP(=O)([O-])OP(=O)([O-])OC[C@H]3O[C@@H](N4C=NC5=C4N=CN=C5N)[C@H](O)[C@@H]3O)[C@@H](O)[C@H]2O)=C1
- H2O (WATER; mnx:WATER), H2O, charge 0, SMILES [H]O[H]
EC numbers: 1.2.1.3 (aldehyde dehydrogenase (NAD(+)))

The same reaction in each source database:
- MetaCyc RXN-4142: a fatty aldehyde + NAD+ + H2O => a fatty acid + NADH + 2 H+
